ZIMMERLI_SAM_HOST/UNTREATED-18HPI_DN
Arabidopsis thaliana, PlantGSEA

Downregulated genes for clones selected by SAM analysis-Host/Untreated-18 hpi (TableS3 PubmedID:15546348)

Collection: Literature

Genes (65):
- AGP1 (arabinogalactan protein 1)
- AT1G25390 (Protein kinase superfamily protein)
- AT1G49740 (PLC-like phosphodiesterases superfamily protein)
- AT1G61770 (Chaperone DnaJ-domain superfamily protein)
- AT1G67870 (glycine-rich protein)
- AT1G80380 (P-loop containing nucleoside triphosphate hydrolases superfamily protein)
- AT2G36240 (pentatricopeptide (PPR) repeat-containing protein)
- AT2G37220 (RNA-binding (RRM/RBD/RNP motifs) family protein)
- AT3G47650 (DnaJ/Hsp40 cysteine-rich domain superfamily protein)
- AT3G54500 (agglutinin-like protein)
- AT4G16630 (DEA(D/H)-box RNA helicase family protein)
- AT4G29905 (uncharacterized protein)
- AT4G33960 (uncharacterized protein)
- AT5G14970 (seed maturation-like protein)
- AT5G19940 (Plastid-lipid associated protein PAP / fibrillin family protein)
- AT5G28750 (Bacterial sec-independent translocation protein mttA/Hcf106)
- AT5G48790 (LOW PSII ACCUMULATION protein (DUF1995))
- AT5G62350 (Plant invertase/pectin methylesterase inhibitor superfamily protein)
- AT5G65950 (trafficking protein particle complex subunit-like protein)
- ATPD (F-type H+-transporting ATPase subunit delta)
- AUX1 (Transmembrane amino acid transporter family protein)
- BCCP2 (biotin carboxyl carrier protein 2)
- CA1 (carbonic anhydrase 1)
- CAD9 (cinnamyl alcohol dehydrogenase 9)
- CaS (calcium sensing receptor)
- CRB (chloroplast RNA binding protein)
- DELTA-TIP (delta tonoplast integral protein)
- DRT112 (Cupredoxin superfamily protein)
- EGY2 (ethylene-dependent gravitropism-deficient and yellow-green-like 2)
- EMB3113 (Ribosomal protein S5 family protein)
- EXO (Phosphate-responsive 1 family protein)
- FBP (Inositol monophosphatase family protein)
- FED A (2Fe-2S ferredoxin-like superfamily protein)
- GLDP2 (glycine decarboxylase P-protein 2)
- GME (GDP-D-mannose 3',5'-epimerase)
- GPX1 (glutathione peroxidase 1)
- HCEF1 (high cyclic electron flow 1)
- HEMA1 (Glutamyl-tRNA reductase family protein)
- HEME2 (Uroporphyrinogen decarboxylase)
- HPR (hydroxypyruvate reductase)
- HSFA1D (heat shock transcription factor A1D)
- LHCB2.2 (photosystem II light harvesting complex protein 2.2)
- LIL3:2 (Chlorophyll A-B binding family protein)
- LSM1A (Small nuclear ribonucleoprotein family protein)
- NFS1 (nitrogen fixation S (NIFS)-like 1)
- OEP16-1 (outer plastid envelope protein 16-1)
- PDCB4 (plasmodesmata callose-binding protein 4)
- POM1 (Chitinase family protein)
- PRMT11 (arginine methyltransferase 11)
- PRXQ (Thioredoxin superfamily protein)
- PSAF (photosystem I subunit F)
- PSBQ-2 (photosystem II subunit Q-2)
- PSBX (photosystem II subunit X)
- RPE (D-ribulose-5-phosphate-3-epimerase)
- RPL9 (ribosomal protein L9)
- RPS9 (ribosomal protein S9)
- SEX4 (dual specificity protein phosphatase (DsPTP1) family protein)
- SKU5 (Cupredoxin superfamily protein)
- TCP8 (TCP family transcription factor)
- THIC (thiaminC)
- TIP2;2 (tonoplast intrinsic protein 2;2)
- TLP18.3 (thylakoid lumen 18.3 kDa protein)
- TUA4 (tubulin alpha-4 chain)
- TUB5 (tubulin beta-5 chain)
- UMAMIT8 (nodulin MtN21 /EamA-like transporter family protein)
